MNXR192645: reaction in the MetaNetX namespace

Reaction: GTP + coenzyme gamma-F420-2 + H(+) = diphosphate + coenzyme F390-G
Mass and charge balanced.
Compounds:
- GTP (MNXM1103553; chebi:37565), C10H12N5O14P3, charge -4, SMILES NC1=NC2=C(N=CN2[C@@H]2O[C@H](COP(=O)([O-])OP(=O)([O-])OP(=O)([O-])[O-])[C@@H](O)[C@H]2O)C(=O)N1
- coenzyme gamma-F420-2 (MNXM1364225; chebi:16848), C29H36N5O18P, charge 0, SMILES C[C@H](OP(=O)(O)OC[C@@H](O)[C@@H](O)[C@@H](O)CN1C2=CC(O)=CC=C2C=C2C(=O)NC(=O)N=C21)C(=O)N[C@@H](CCC(=O)N[C@@H](CCC(=O)O)C(=O)O)C(=O)O
- H(+) (MNXM1; mnx:PROTON), H, charge 1, SMILES [H+]
- diphosphate (MNXM11; chebi:33019), HO7P2, charge -3, SMILES [H]OP(=O)([O-])OP(=O)([O-])[O-]
- coenzyme F390-G (MNXM1364071; chebi:62786), C39H48N10O25P2, charge 0, SMILES C[C@H](OP(=O)(O)OC[C@@H](O)[C@@H](O)[C@@H](O)CN1C2=CC(OP(=O)(O)OC[C@H]3O[C@@H](N4C=NC5=C4N=C(N)NC5=O)[C@H](O)[C@@H]3O)=CC=C2C=C2C(=O)NC(=O)N=C21)C(=O)N[C@@H](CCC(=O)N[C@@H](CCC(=O)O)C(=O)O)C(=O)O

The same reaction in each source database:
- ModelSEED rxn47571: GTP + coenzyme F420-2 = PPi + H+ + F390-G
